guanosine nucleotides degradation III (MetaCyc pathway)

4 reactions in ModelSEED biochemistry, ordered through shared intermediates.

1. H2O + GMP <=> Phosphate + Guanosine
  Guanosine 5'-monophosphate phosphohydrolase, rxn00913; EC 3.1.3.5
2. Phosphate + Guanosine <=> Guanine + Ribose 1-phosphate
  guanosine:phosphate alpha-D-ribosyltransferase, rxn01548; EC 2.4.2.1, 2.4.2.15; dG'0 2.7 +/- 0.3 kcal/mol (openTECR)
3. H2O + H+ + Guanine <=> NH3 + XAN
  Guanine aminohydrolase, rxn01225; EC 3.5.4.3
4. H2O + NAD + XAN <=> NADH + H+ + Urate
  xanthine:NAD+ oxidoreductase, rxn01522; EC 1.1.1.204, 1.17.1.4

Classes: Guanosine Nucleotide Degradation; Purine Nucleotide Degradation; Nucleoside and Nucleotide Degradation; Degradation/Utilization/Assimilation

Contained in: purine nucleotides degradation II (aerobic)